Regulator: PTRH2 (peptidyl-tRNA hydrolase 2)
Species: Homo sapiens
Database: CollecTRI2
Regulator class: other regulator or complex
Content: signed links from curated resources and from text mining of abstracts (ExTRI2); counts in brackets are statements of an increase or a decrease

Repressed targets (1):
- BCL2 (BCL2 apoptosis regulator): GOA; PMID 15006356
